LEMD3 (LEM domain containing 3)
Signalling relations curated in SPIKE. Organism: Homo sapiens.

Interacts with: SMAD1 (Y2H) [PMID 15231748]; SMAD9 (Y2H) [PMID 15231748]